Drug: Rubella virus vaccine live (USP)
KEGG drug D05362
Also called: Meruvax (TN)

Efficacy:
- Active immunization (rubella)

Comment:
- Component of Biavax (TN), M-M-R II (TN), M-R-Vax II (TN)

Cross-references:
- PubChem: 17398291
